Fgr (FGR proto-oncogene, Src family tyrosine kinase)
Homo sapiens, Phospho.ELM

Substrates and sites (3):
- HCLS1 (hematopoietic cell-specific Lyn substrate 1): Y222 FNEMEAPTTAYKKTTPIEAAS; Y397 HEQEDEPEGDYEEVLEPEDSS; PMID 10066823, 9183008
- FGR (FGR proto-oncogene, Src family tyrosine kinase): Y412 GLARLIKDDEYNPCQGSKFPI; PMID 7515063, 8612628
- CSNK2A1 (casein kinase 2 alpha 1): Y255
